13CO2 Enrichment Experiment to Study the Synthesis Pathways of Polyunsaturated Fatty Acids of the Haptophyte Tisochrysis lutea
A 13CO2 Enrichment Experiment to Study the Synthesis Pathways of Polyunsaturated Fatty Acids of the Haptophyte Tisochrysis lutea. Marine Remize, et al. Mar Drugs. 2022 Jan;20(1):22. PMC8779623, F8

Hypothesized pathways for 22:5n-6 synthesis in T. lutea in the PL. Numbers in the boxes correspond to final AE value. The triangles symbolize the desaturases (front-end in yellow and methyl-end in purple), the circles the enzymes involved PKS pathway (KR: 3-ketoacyl synthase, KS: 3-ketoacyl-ACP-reductase, DH: dehydrase, 2.2I: 2-trans, 2-cis isomerase, 2.3I: 2-trans, 2-cis isomerase, ER: enoyl reductase), and the squares the elongases.
